SynGO synapse annotation of Sst
GO-CAM causal activity model. Organism: Mus musculus.
Rationale: Figure 4G: Representative eIPSC traces recorded from DG granule neurons in acute DG slices from Sst-IRES-Cre mice. Figure 4H: Summary of fitted linear input/output slopes from Figure 4G. Evoked IPSC was significantly reduced in IQSEC3 KD mice, this effect was rescued by addition of DIO-SST. Figure S6A: Representative images of the cultured hippocampal neurons treated with DMSO, SST, SST+cSST [cyclosomatostatin], and SST+SecinH3 analyzed by staining surface-exposed GABAARγ2 (red) and MAP2 (green). Figure S6B: Summary graphs of the effects of SST peptides on surface GABAARγ2 puncta density. Bathing hippocampal neurons with SST increases the surface GABAARγ2 puncta. This effect was completely abrogated by cotreatment with SST antagonist, cyclosomatostatin or inhibitor of the cytohesin ARF-GEF family, SecinH3. Overall, SST indicates to regulate the GABARγ2 levels in the synapse.. Experimental description: Sst-IRES-Cre mice were purchased from Jackson Laboratory, ME, USA; stock number: 013044.

Annotated activities:
1. activity of Sst [cell-based assay, immunodetection assay, knockout, over expression analysis, patch-clamp recording, pharmacological assay, wide-field fluorescence microscopy: PMID 32049026]
   part of: regulation of postsynaptic membrane neurotransmitter receptor levels (occurs in GABA-ergic synapse (part of hippocampal formation)) [PMID 32049026]

Gene products: Sst